Operon: yuaF to yuaI operon
Species: Bacillus subtilis 168
Database: SubtiWiki

Genes in order:
1. yuaF (BSU_31020): NfeD family protein NfeD2
2. floT (BSU_31010): membrane-associated scaffold protein
3. yuaI (BSU_31000): unknown

Sigma factor: sigW
